Contribution of the Tumor Microenvironment to Metabolic Changes Triggering Resistance of Multiple Myeloma to Proteasome Inhibitors
Contribution of the Tumor Microenvironment to Metabolic Changes Triggering Resistance of Multiple Myeloma to Proteasome Inhibitors. Jonas Schwestermann, et al. Front Oncol. 2022;12:899272. PMC9178120, F2

Contact independent interactions between MM cells and the TME. Cellular crosstalk between MM cells and other key players of the TME triggering the release of soluble factors (mainly cytokines, chemokines, and growth factors, but also extracellular vesicles). Upon binding to their cognate receptors, soluble factors trigger intracellular signaling pathways, which promote myeloma growth and survival as well as BM neovascularization, bone remodeling and immune evasion. Ang-1, angiopoietin-1; APRIL, a proliferation-inducing ligand; BAFF(-R), B-cell activating factor(-receptor); BCMA, B-cell maturation antigen; bFGF, basic fibroblast growth factor; BMSC, bone marrow stromal cell; CCR, C-C motif chemokine receptor; COX-2, cycloxygenase-2; CSF-1, colony stimulating factor-1; CTLA-4, cytotoxic T lymphocyte antigen-4; CXCL, C-X-C motif chemokine ligand; CXCR, C-X-C motif chemokine receptor; DC, dendritic cell; DKK1, dickkopf WNT signaling pathway inhibitor 1; EV, extracellular vesicle; FGF-2, fibroblast growth factor-2; HGF, hepatocyte growth factor; HIF-1α, hypoxia inducible factor-1α; HSC, hematopoietic stem cell; ICAM-1, intercellular adhesion molecule 1; iDC, immature dendritic cell; IDO, indoleamine 2,3-dioxygenase; IFN-γ, interferon-γ; IGF, insulin-like growth factor; IGF-1R, insulin-like growth factor 1 receptor; IL, interleukin; JAK2, janus kinase2; LAG3, lymphocyte-activation gene 3; LFA-1, lymphocyte function associated-1; MΦ, macrophage; MAPK, mitogen-activated protein kinase; MCP-1, monocyte chemoattractant protein-1; MDSC, myeloid-derived suppressor cell; MIP-1α/ß, macrophage inflammatory protein 1-α/ß; MM, multiple myeloma; MMP, matrix metalloproteinase; NFκB, nuclear factor kappa B; NK, natural killer cell; PAI-1, plasminogen activator inhibitor-1; PD-1, programmed cell death protein 1; PD-L1, programmed cell death 1 ligand 1; PDGF, platelet-derived growth factor; PTHRP, parathyroid hormone-related peptide; RANK(L), receptor activator of NFκB (ligand); ROS, reactive oxygen species; SCF, stem cell factor; sFRP2, secreted frizzled related protein 2; (s)SLAMF7, (secreted) signaling lymphocytic activation molecule family member 7; STAT, signal transducer and activator of transcription; TAM, tumor associated macrophage; TACI, transmembrane activator and CAML interactor; TGF-ß, transforming growth factor-ß; TIM-3, T-cell immunoglobulin and mucin-domain containing-3; TNF-α, tumor necrosis factors-α; VCAM1, vascular cell adhesion molecule 1; VEGF, vascular endothelial growth factor; VLA-4, very late antigen-4.

Automatic matches of the figure's words to Homo sapiens gene names (unchecked): TAM, IL6, HGF, DKK1, SFRP2, CCR8, CCR5, IL10, CCR1, SLAMF7, IGF1R, ICAM1, VCAM1, CXCR4
Automatic matches of the figure's words to Mus musculus gene names (unchecked): Csf1, Il6, Hif1a, Hgf, Idc, Dkk1, Sfrp2, Ccr8, Ccr5, Il10, Ccr1, Slamf7, Cxcr4
